A compound

Properties:
- Formula: C11H14ClNO
- Exact mass: 211.0764
- Mol weight: 211.69

Classification:
- Pesticides > Pesticides > Herbicides > Anilide herbicides

This compound is Propachlor.
KEGG compound C18759

Cross-references:
- CAS: 1918-16-7
- PubChem: 124489433
- ChEBI: 19503
